Dapk (death-associated protein kinases)
Signalling relations curated in SPIKE. Organism: Homo sapiens.

- Family with members: STK17A, STK17B, DAPK2, DAPK1, DAPK3